# PRKAB1 (protein kinase AMP-activated non-catalytic subunit beta 1)

Organism: Homo sapiens
Source: CollecTRI2
Regulator class: other regulator or complex
Content: signed links from curated resources and from text mining of abstracts (ExTRI2); counts in brackets are statements of an increase or a decrease

Activated targets (2):
- FLCN (folliculin): GOA; PMID 17028174
- FNIP1 (folliculin interacting protein 1): GOA; PMID 17028174
